dibenzothiophene desulfurization

Organisms with evidence: Rhodococcus qingshengii, Aminobacter aminovorans, Paraburkholderia phenoliruptrix, Vibrio harveyi, Photobacterium leiognathi subsp. leiognathi, Pseudomonas putida, Streptomyces coelicolor A3(2)
Source: MetaCyc
The source copy stores no step order; order and directions below are inferred from shared metabolites.

Steps:
1. dibenzothiophene + FMNH2 + oxygen => dibenzothiophene-5-oxide + FMN + H2O + H+ (EC 1.14.13.-; RXN-621)
   enzyme: dibenzothiophene monooxygenase [Rhodococcus sp. IGTS8], encoded by dszC (P54998)
   follows step 3
2. dibenzothiophene-5-oxide + FMNH2 + oxygen => dibenzothiophene-5,5-dioxide + FMN + H2O + H+ (EC 1.14.13.-; RXN-622)
   enzyme: dibenzothiophene-5-oxide monooxygenase [Rhodococcus sp. IGTS8], encoded by dszC (P54998)
   follows step 3
3. FMN + NADH + 2 H+ => FMNH2 + NAD+ (EC 1.5.1.42; RXN-9510)
   enzyme: NADH:FMN oxidoreductase [Aminobacter aminovorans], encoded by ntaB (P54990); cofactors: FMN
   enzyme: NADH-dependent FMN oxidoreductase [Rhodococcus sp. IGTS8], encoded by dszD (O68503)
   enzyme: NADH:flavin mononucleotide oxidoreductase [Burkholderia phenoliruptrix], encoded by tftC (O87008)
   enzyme: flavin:NADH oxidoreductase, gene not recorded (protein ActVB)
   enzyme: FMN reductase (NADH), gene not recorded (protein 2,5-diketocamphane 1,2-monooxygenase NADH oxidase component monomer); inhibited by NAD+ (competitive)
   enzyme: FMN reductase (NADH) [Vibrio harveyi], encoded by fre (P43127)
   enzyme: FMN reductase (NADH) [Photobacterium leiognathi], encoded by luxG (A9QNL1)
   enzyme: NADH-dependent FMN oxidoreductase [Pseudomonas putida], encoded by Fred
   enzyme: NADH-dependent FMN oxidoreductase [Streptomyces coelicolor], encoded by actVB
   follows step 1, 4
4. dibenzothiophene-5,5-dioxide + oxygen + FMNH2 + NADH => 2'-hydroxybiphenyl-2-sulfinate + H2O + FMN + NAD+ + H+ (EC 1.14.14.22; RXN-20709)
   enzyme: dibenzothiophene-5,5-dioxide monooxygenase [Rhodococcus sp. IGTS8], encoded by dszA (P54995)
   follows step 2
5. 2'-hydroxybiphenyl-2-sulfinate + H2O => H+ + sulfite + 2-hydroxybiphenyl (EC 3.13.1.3; RXN-624)
   enzyme: 2′-hydroxybiphenyl-2-sulfinate desulfinase [Rhodococcus sp. IGTS8], encoded by dszB (P54997); inhibited by Cu2+, Zn2+

Genes (10): dszC, ntaB, dszD, tftC, fre, luxG, Fred, actVB, dszA, dszB

Identifier: PWY-681
Pathway class: Aromatic Compound Degradation
Expected taxonomic range: Bacteria
